Challenges in the catalytic synthesis of MDBs by plant-derived P450 in E
Engineering Plant-Derived
P450 Enables the Efficient
Production of Berberine through a Concise and Modular Enzymatic Cascade
in E. coli
. Yu Qin, et al. JACS Au. 2026 Mar 16;6(4). PMC13126178, F1

Challenges in the catalytic synthesis of MDBs by plant-derived P450 in E. coli. (a) P450 enzymes that catalyze the formation of MDBs in plant natural products. (b) Berberine biosynthetic pathway in Coptis. ARO10, phospho-2-dehydro-3-deoxyheptonate aldolase variant; 4HPAA, 4-hydroxyphenylacetaldehyde; DODC, dihydroxyphenylalanine decarboxylase; NCS, norcoclaurine synthase; 6OMT, 6-O-methyl transferase; NMT, N-methyl transferase; 4OMT, 4-O-methyltransferase; BBE, berberine bridge enzyme; 9OMT, 9-O-methyltransferase; and (S)-THBO, (S)-tetrahydroberberine oxidase. (c) The key rate-limiting step in the artificial multienzyme cascade for berberine biosynthesis. The step catalyzed by CYP719A1 is highlighted. CAR, carboxylic acid reductase; Sfp, phosphopantetheine transferase; NCS, norcoclaurine synthase; 6OMT, 6-O-methyltransferase; CNMT, coclaurine-N-methyltransferase; BBE, berberine bridge enzyme; 9OMT, 9-O-methyltransferase; and [O], Oxidation
